MNXR159351: 2-lysophosphatidylethanolamine O-acyl transferase (22:6(4Z,7Z,10Z,13Z,16Z,19Z)/22:6(4Z,7Z,10Z,13Z,16Z,19Z))

Reaction: 1-22:6(4Z,7Z,10Z,13Z,16Z,19Z)-2-lysophosphatidylethanolamine + (4Z,7Z,10Z,13Z,16Z,19Z)-docosahexaenoyl-CoA = Phosphatidylethanolamine(22:6(4Z,7Z,10Z,13Z,16Z,19Z)/22:6(4Z,7Z,10Z,13Z,16Z,19Z)) + CoA
Not balanced or not checked.

The same reaction in each source database:
- BiGG LPEAT_DHA_DHA_sn2_c (2-lysophosphatidylethanolamine O-acyl transferase (22:6(4Z,7Z,10Z,13Z,16Z,19Z)/22:6(4Z,7Z,10Z,13Z,16Z,19Z))): Coenzyme A + Phosphatidylethanolamine(22:6(4Z,7Z,10Z,13Z,16Z,19Z)/22:6(4Z,7Z,10Z,13Z,16Z,19Z)) = Cervonyl coenzyme A + 1-22:6(4Z,7Z,10Z,13Z,16Z,19Z)-2-lysophosphatidylethanolamine
